Automatic matches of the figure's words to Homo sapiens gene names (unchecked): RUNX3, HHAT, BOC, GAS1, DHH, SHH, IHH, PTCH1, HHIP, SMO, PTCH2, SUFU, STK36, GLI1, GLI2, ITCH, NUMB, SKI, SNAI1, BCL2, TCF4

Caption: The colored circles represent the nodes or proteins of the pathway and the black arrows indicate an edge or connection between two nodes of the network. The nodes are colored according to their sub cellular locations in the cell () and are divided into four regions: Extracellular and Membrane (Blue), Cytoplasm (Red), Nuclear (Green) and Output proteins (Yellow) respectively. The size of the nodes is assigned according to their total number of connections or degree. Total degree of each node is followed by the name of the proteins. The “Bow-Tie” structure of the Hedgehog signaling network is easily visible, where the signals are converging towards GLI1 or GLI2 and diverging to its subsequent steps. The size the node GLI1 is biggest as it has highest number of connections or degree among all other proteins in the network.
Paper: Structural and Logical Analysis of a Comprehensive Hedgehog Signaling Pathway to Identify Alternative Drug Targets for Glioma, Colon and Pancreatic Cancer. Saikat Chowdhury, et al. PLoS One. 2013;8(7):e69132. PMC3720582, F2
Pathway figure: Structural and Logical Analysis of a Comprehensive Hedgehog Signaling Pathway to Identify Alternative Drug Targets for Glioma, Colon and Pancreatic Cancer
